RABEP2 (Homo sapiens): relations recorded in Comparative Toxicogenomics Database
Gene-to-gene relations here were derived automatically, often by joining two papers through a shared chemical. They need not mean that one gene acts on the other.

RABEP2 has its state changed by OGA.
RABEP2 is affected by 17beta-estradiol [PMID 22574217, 31614463]; acrolein [PMID 32699268]; alpha-pinene [PMID 32699268]; caffeine [PMID 35688186]; enzyme inhibitor [PMID 23301498]; hydralazine [PMID 17183730]; ozone [PMID 32699268]; tert-butyl hydroperoxide [PMID 15336504]; valproic acid [PMID 17183730, 17292431, 23179753, 23527032, 25979313, 27188386 and 2 more]; volatile organic compound [PMID 32699268]; vorinostat [PMID 27188386]; zoledronic acid [PMID 28871336].